# Safinamide mesylate (USAN)
KEGG drug D10191
Also called: Safinamide mesilate (JAN); Safinamide methanesulfonate; Xadago (TN); Equfina (TN)

[Properties]
Formula: C17H19FN2O2. CH4SO3
Exact mass: 398.1312
Mol weight: 398.45

[Efficacy]
Antiparkinsonian, Monoamine oxidase B (MAO-B) inhibitor

[Diseases]
Parkinson's disease

[Targets]
MAOB

[Pathways of the targets]
Serotonergic synapse (hsa04726)
Dopaminergic synapse (hsa04728)

[Metabolism]
Enzyme: MAOA; CYP3A4

[Class]
Neuropsychiatric agent
DG01568  MAO inhibitor
DG01512  Monoamine oxidase B inhibitor
DG01967  Antiparkinson agent
Metabolizing enzyme substrate
DG01633  CYP3A/CYP3A4 substrate
DG02913  CYP3A4 substrate
DG02917  MAO substrate
DG03178  MAOA substrate

[Classification]
Anatomical Therapeutic Chemical (ATC) classification > N NERVOUS SYSTEM > N04 ANTI-PARKINSON DRUGS > N04B DOPAMINERGIC AGENTS > N04BD Monoamine oxidase B inhibitors > N04BD03 Safinamide
USP drug classification > Antiparkinson Agents > Monoamine Oxidase B (MAO-B) Inhibitors > Safinamide
Therapeutic category of drugs in Japan > 1  Agents affecting nervous system and sensory organs > 11  Agents affecting central nervous system > 116  Antiparkinsonian agents > 1169  Others
Drug groups > Neuropsychiatric agent > DG01568  MAO inhibitor > DG01512  Monoamine oxidase B inhibitor > DG01260  Safinamide
Drug groups > Neuropsychiatric agent > DG01967  Antiparkinson agent > DG01260  Safinamide
Drug groups > Metabolizing enzyme substrate > DG01633  CYP3A/CYP3A4 substrate > DG02913  CYP3A4 substrate > DG01260  Safinamide
Drug groups > Metabolizing enzyme substrate > DG02917  MAO substrate > DG03178  MAOA substrate > DG01260  Safinamide
Drug classes > Neuropsychiatric agent > DG01967  Antiparkinson agent
Target-based classification of drugs > Enzymes > Oxidoreductases (EC1) > Amine oxidases > MAOB
New drug approvals in the USA [br08319.html] > New molecular entities and new therapeutic biological products
New drug approvals in Europe [br08329.html] > European public assessment reports (EPAR) authorised medicine
New drug approvals in Japan [br08318.html] > Drugs with new active ingredients
New drug approvals in the USA, Europe and Japan [br08328.html] > Approval dates by FDA, EMA and PMDA
Drug metabolizing enzymes and transporters [br08309.html] > Drug metabolizing enzymes

[Comment]
Treatment of Parkinson's disease
Therapeutic category: 1169
ATC code: N04BD03
Chemical structure group: DG01260
Product (DG01260): D10191<JP/US>

[Cross-references]
CAS: 202825-46-5
PubChem: 135626909
LigandBox: D10191
